MNXR114868: reaction in the MetaNetX namespace

Reaction: (10aS)-10,10a-dihydrophenazine-1-carboxylate (MNXM162333) = 5,10-dihydrophenazine 1-carboxylate (MNXM37861)
Mass and charge balanced.

The same reaction in each source database:
- KEGG R11576: (10aS)-10,10a-Dihydrophenazine-1-carboxylate <=> 5,10-Dihydrophenazine-1-carboxylate
- MetaCyc RXN-17691: (10aS)-10,10a-dihydrophenazine-1-carboxylate => 5,10-dihydrophenazine-1-carboxylate
- Rhea 49952: (10aS)-10,10a-dihydrophenazine-1-carboxylate = 5,10-dihydrophenazine 1-carboxylate
- ModelSEED rxn40907: (10aS)-10,10a-dihydrophenazine-1-carboxylate = 5,10-dihydro-phenazine-1-carboxylate
